isethionate:NADP+ oxidoreductase
KEGG reaction R02600

Equation:
Sulfoacetaldehyde + NADPH + H+ <=> 2-Hydroxyethanesulfonate + NADP+

Compounds:
* NADPH (C00005, C21H30N7O17P3)
* NADP+ (C00006, C21H29N7O17P3)
* H+ (C00080, H)
* Sulfoacetaldehyde (C00593, C2H4O4S)
* 2-Hydroxyethanesulfonate (C05123, C2H6O4S)

Substrate-product pairs:
* NADPH / NADP+ (RC00001)
* Sulfoacetaldehyde / 2-Hydroxyethanesulfonate (RC00087)

Pathways:
* Taurine and hypotaurine metabolism (map00430)
* Metabolic pathways (map01100)

Enzymes:
* sulfoacetaldehyde reductase (NADPH) (EC 1.1.1.313)

Orthologs:
* sulfoacetaldehyde reductase (isfD, K15373)

Cross-references:
* RHEA: 29594
